# glycosylphosphatidylinositol diacylglycerol-lyase
KEGG ortholog K06038
EC: 4.6.1.14

[Functional classification]
- KEGG Orthology (KO) > Not Included in Pathway or Brite > Unclassified: metabolism > Enzymes with EC numbers
- Enzymes > 4. Lyases > 4.6  Phosphorus-oxygen lyases > 4.6.1  Phosphorus-oxygen lyases (only sub-subclass identified to date) > 4.6.1.14  glycosylphosphatidylinositol diacylglycerol-lyase

[Cross-references]
- GO: 0047396

[References]
- Hereld D et al. cDNA encoding the glycosyl-phosphatidylinositol-specific phospholipase C of Trypanosoma brucei. Proc Natl Acad Sci U S A 85:8914-8 (1988) PMID:3194399
